GPX1 (SGD:S000001509)
Organism: Saccharomyces cerevisiae S288C
Type: Gene Ontology causal activity model

Annotated activities:
- GPX1 has glutathione peroxidase activity [PMID 10480913]
- GPX1 acts in peroxisome organization [PMID 22659048]
- GPX1 has phospholipid-hydroperoxide glutathione peroxidase activity [PMID 11445588]
Other statements:
- GPX1 (located in cytosol) [PMID 26928762]
- GPX1 (located in peroxisomal matrix) [PMID 22659048]